MNXR101965: Nitrite reductase (NO-forming)

Reaction: nitrite + Ferrocytochrome = nitric oxide + Ferricytochrome c + H2O
Not balanced or not checked.
Compounds:
- nitrite (MNXM107; chebi:16301), NO2, charge -1, SMILES O=N[O-]
- Ferrocytochrome (MNXM5750; hmdb:HMDB0012947), C33H32FeN4O4, charge 2, SMILES C=CC1=C2C=C3C(C)=C(C)C4=[N+]3[Fe]35N6C(=C4)C(C)=C(CCC(=O)O)C6=CC4=[N+]3C(=CC(=C1C)N25)C(C)=C4CCC(=O)O
- nitric oxide (MNXM1107902; chebi:16480), NO, charge 0, SMILES [N]=O
- Ferricytochrome c (MNXM731967; biggM:ficytc)
- H2O (WATER; mnx:WATER), H2O, charge 0, SMILES [H]O[H]

The same reaction in each source database:
- BiGG NITR_NO (Nitrite reductase (NO-forming)): Ferricytochrome c C42H52FeN8O6S2 + H2O H2O + Nitric oxide = Ferrocytochrome c C42H53FeN8O6S2 + 2 H+ + Nitrite
